Ortholog: high mobility group B protein, plant
KEGG ortholog K25507
Symbol: HMGBP

Functional classification
KEGG Orthology (KO) > Brite Hierarchies > Protein families: genetic information processing > Chromosome and associated proteins
Chromosome and associated proteins > Eukaryotic type > Nucleosome assembly factors > HMG (high mobility group) proteins

Genes in model organisms
Arabidopsis thaliana (thale cress): HMGB2, HMGB3, HMGB4, HMGB1, HMGB5, HMGB6
Oryza sativa japonica (Japanese rice): 4342129, 4344416, 4347789

References
Stemmer C et al. Variability in Arabidopsis thaliana chromosomal high-mobility-group-1-like proteins. Eur J Biochem 250:646-52 (1997) PMID:9461286
